Relations of Homo sapiens RIPOR2 in Comparative Toxicogenomics Database, through Pathway Commons
Pathway Commons computed the links between genes from records about chemicals. Many just mean that two genes share a chemical or a treatment in the cited papers.

RIPOR2 has its expression controlled by ESR1 [PMID 19059307]; NOG [PMID 27188386].
RIPOR2 is affected by 17alpha-ethynylestradiol [PMID 18936297]; 17beta-estradiol [PMID 22217510]; 2,3,7,8-tetrachlorodibenzodioxine [PMID 20106945]; 2-palmitoylglycerol [PMID 37199045]; 8-Br-cAMP [PMID 20147733]; Arsenic Trioxide [PMID 26705709]; FR900359 [PMID 37730182]; Resveratrol [PMID 12002526]; acrylamide [PMID 32763439]; aflatoxin B1 [PMID 21641981, 27153756, 30157460]; all-trans-retinoic acid [PMID 21934132, 33167477]; amphotericin B [PMID 28534445]; benzo[a]pyrene [PMID 27901495]; bis(2-ethylhexyl) phthalate [PMID 31163220]; bisphenol A [PMID 20170705, 21786754, 25047013, 25181051, 31601247]; butan-1-ol [PMID 29432896]; carbamazepine [PMID 25979313]; cyclosporin A [PMID 20106945]; dexamethasone [PMID 12782123]; dorsomorphin [PMID 27188386]; entinostat [PMID 26272509, 27188386]; ethyl methanesulfonate [PMID 23649840]; fulvestrant [PMID 31601247]; genistein [PMID 26865667]; isobutanol [PMID 29432896].
RIPOR2 is affected by melphalan [PMID 22363485]; mercury dibromide [PMID 26272509, 27188386]; methyl methanesulfonate [PMID 23649840]; methylmercury chloride [PMID 28001369]; nickel atom [PMID 23195993, 24768652, 25583101]; norethisterone acetate [PMID 22217510]; paracetamol [PMID 29067470]; perfluorononanoic acid [PMID 32588087]; phenylmercury acetate [PMID 26272509, 27188386]; raloxifene hydrochloride [PMID 19059307]; sodium arsenite [PMID 34032870]; sunitinib [PMID 31533062]; tamoxifen [PMID 19059307]; temozolomide [PMID 31758290]; tetrathiomolybdate(2-) [PMID 37290678]; trichostatin A [PMID 24935251]; valproic acid [PMID 23179753, 24383497, 24935251, 26272509, 27188386, 28001369 and 1 more].